Cell cycle regulation

Organism: Oryza sativa
Source: Plant Reactome R-OSA-9630286

Parent pathway: Endosperm morphogenesis
Sub-pathways:
- Cell cycle

Specific cell cycle event occurs during the early phase of rice seed development. Three different types of cell cycles occur during endosperm development: (i) mitosis without cytokinesis, resulting in syncytium formation; (ii) mitosis coupled with cell division; and (iii) endoreduplication. The primary endosperm nucleus undergoes a series of divisions without cytokinesis, producing a multinucleate cell known as a syncytium. The syncytial nuclei are evenly arranged in the peripheral cytoplasm surrounding a large central vacuole. At a specific time point in seed development, mitosis in the peripheral syncytium ceases. Thereafter, the syncytium is partitioned into individual cells by a specific type of cytokinesis called cellularization (Mizutani et al., 2010). Although the latter two cell cycle types have been characterized during the later stages of endosperm development, the molecular factors that control the cell cycle in the syncytium are scarcely known (Mizutani et al., 2010). Endoreduplication, occurring during a modified cell cycle, duplicates the entire genome without being followed by M-phase. Endoreduplication occurs when CDK/Cyclin complex low or inactive caused by ubiquitin-mediated degradation by APC and their activators (Su’udi et al., 2012). Cyclin-dependent kinase (CDK) inhibitors (CKIs) bind CDKs and inhibit cell cycle progression. OsKRP1 and OsKRP3 are CKIs and controls cell cycle by inhibiting CDKs. Suppressed expression of OsCycB1;1, a B type cyclin, result in abnormal endosperm cellularization (Guo et al., 2013). OsCCS52A, an APC activator, plays important role in maintaining endoreduplication during endosperm development (Su’udi et al., 2012).
References, PMID: 21927949, 17012406, 19921249, 19933315

Steps (the source gives no order):

1. Expression of CCS52A
Rice Cell Cycle Switch 52A (OsCCS52A), a WD40 protein and an APC activator, expresses highly in seedlings, flowers, immature panicles and 15 DAP kernels. OsCCS52A is involved in maintaining normal seed size formation by mediating the exit from mitotic cell division to enter the endoreduplication cycles in rice endosperm (Su’udi et al., 2012).
CCS52A gene (LOC4331448) → CCS52A (Os03g0123300)
Takes place in: nucleoplasm
References, PMID: 21927949

2. Expression of CycB1;1
Orysa;CycB1;1, a B-type cyclin, is important for endosperm formation in rice and plays a key role in the coordination of embryo and endosperm development. Knockdown of Orysa;CycB1;1 in rice results in the production of abnormal seeds, which at maturity contain only an enlarged embryo. A delayed and abnormal cellularization occurred in the endosperm in these knockdown seeds which eventually become abortive (Guo et al., 2010). Orysa;CycB1;1 expression is critical for endosperm formation via the regulation of mitotic division (Guo et al., 2010).
CycB1;1 gene (LOC4327547) → CycB1;1 (CYCB1-1)
Takes place in: nucleoplasm
References, PMID: 19921249

3. Expression of KRP1
OsKRP1 overexpression in rice plants reduces seed yield by ~70%, caused by a drop in the seed-filling rate and, by a decrease in the average seed weight. Section of seed from overexpression lines showed that the outermost endosperm cell layers occupy a large part of the endosperm space, making a number of cavities, whereas the most inner layers are absent (Barrôco et al., 2006). KRP overproduction impairs the production of a sufficient number of cell layers. mRNA hybridization results showed that OsKRP1 is mostly expressed 8 h after pollination in the cell layers along the periphery of the developing endosperm (Barrôco et al., 2006).
KRP1 gene (LOC4330816) → KRP1
Takes place in: nucleoplasm

4. Expression of KRP3
OsKRP3 plays important role in cell cycle control during the early stage of rice endosperm development. OsKRP3 determines the final number of endosperm nuclei and the final seed size by regulating cell cycle arrest at the end of the syncytial phase (Mizutani et al., 2010). Yeast two hybrid results showed that OsKRP3 interacts with OsCDKA;1, OsCDKA;2, OsCycA1;1, and OsCycD2;2, thus has ability to inhibit rice CDK and to change the cell size. Strong expression of OsKRP3 was observed in the multinucleate syncytium at 2 DAF (days after fertilization) and that its expression was significantly reduced after cellularization (Mizutani et al., 2010).
KRP3 gene (LOC4350915) → KRP3
Takes place in: nucleoplasm

Participating genes (sub-pathways included) (8): CYCB1-1, KRP1, KRP3, LOC4327547, LOC4330816, LOC4331448, LOC4350915, Os03g0123300